MNXR97715: Alpha-1,3-glucosyltransferase (g1m8mpdol)

Reaction: Dolichyl beta-D-glucosyl phosphate + (alpha-D-Mannosyl)8-beta-D-mannosyl-diacetylchitobiosyldiphosphodolichol = alpha-D-glucosyl-(alpha-D-mannosyl)8-beta-D-mannosyldiacetylchitobiosyldiphosphodolichol + Dolichol phosphate
Not balanced or not checked.
Compounds:
- Dolichyl beta-D-glucosyl phosphate (MNXM1375; biggM:dolglcp)
- (alpha-D-Mannosyl)8-beta-D-mannosyl-diacetylchitobiosyldiphosphodolichol (MNXM726490; biggM:m8mpdol)
- alpha-D-glucosyl-(alpha-D-mannosyl)8-beta-D-mannosyldiacetylchitobiosyldiphosphodolichol (MNXM41179; chebi:10248)
- Dolichol phosphate (MNXM51499; hmdb:HMDB0006353), C15H29O4P, charge 0, SMILES CC(C)=CCC/C(C)=C/CCC(C)CCOP(=O)(O)O

The same reaction in each source database:
- BiGG DOLPGT1_c (Alpha-1,3-glucosyltransferase (g1m8mpdol)): H+ + Dolichol phosphate C15H27O4P + Alpha-D-Glucosyl-(alpha-D-mannosyl)8-beta-D-mannosyl-diacetylchitobiosyldiphosphodolichol = Dolichyl beta-D-glucosyl phosphate + (alpha-D-Mannosyl)8-beta-D-mannosyl-diacetylchitobiosyldiphosphodolichol
- BiGG DOLPGT1er (Dolichyl-phosphate-glucose-glycolipid alpha-glucosyltransferase (CHO)): Dolichol phosphate C15H27O4P + H+ + Alpha-D-Glucosyl-(alpha-D-mannosyl)8-beta-D-mannosyl-diacetylchitobiosyldiphosphodolichol = Dolichyl beta-D-glucosyl phosphate + (alpha-D-Mannosyl)8-beta-D-mannosyl-diacetylchitobiosyldiphosphodolichol
